TBX21 (T-box transcription factor 21)
Homo sapiens, HTRIdb

Content: experimentally verified transcription factor binding to human genes, grouped by technique and paper

CpG Chromatin Immunoprecipitation, PMID 18418398 (1):
ONECUT2
